Reaction: S-adenosyl-L-homocysteine + O-methyl anthranilate = (S)-S-adenosyl-L-methionine + anthranilate
Mass and charge balanced.
Compounds:
- S-adenosyl-L-homocysteine (MNXM1102167; chebi:57856), C14H20N6O5S, charge 0, SMILES NC1=NC=NC2=C1N=CN2[C@@H]1O[C@H](CSCC[C@H]([NH3+])C(=O)[O-])[C@@H](O)[C@H]1O
- O-methyl anthranilate (MNXM127933; chebi:73244), C8H9NO2, charge 0, SMILES COC(=O)C1=CC=CC=C1N
- (S)-S-adenosyl-L-methionine (MNXM1363766; chebi:142094), C15H23N6O5S, charge 1, SMILES C[S@@+](CC[C@H]([NH3+])C(=O)[O-])C[C@H]1O[C@@H](N2C=NC3=C2N=CN=C3N)[C@H](O)[C@@H]1O
- anthranilate (MNXM188; chebi:16567), C7H6NO2, charge -1, SMILES NC1=C(C(=O)[O-])C=CC=C1

The same reaction in each source database:
- SABIO-RK: S-Adenosyl-L-methionine + Anthranilate = S-Adenosyl-L-homocysteine + O-Methylanthranilate

Names: anthranilate O-methyltransferase
EC numbers: 2.1.1.277 (anthranilate O-methyltransferase)
Source identifiers: SABIO-RK 14113
MetaNetX MNXR196369
